Enzyme: AREL1
Organism: Homo sapiens
Modification: ubiquitination
Protein name: Apoptosis-resistant E3 ubiquitin protein ligase 1

Substrates and sites (the sources may list a subunit or partner of the modifying enzyme):
DIABLO: Lys62 [SIGNOR; PMID 31732561]; Lys191 [SIGNOR; PMID 31732561]